Proteins controlling the activity of the kinases

Organism: Bacillus subtilis 168
Source: SubtiWiki functional category

Parent categories: Lifestyles > Sporulation > phosphorelay

Genes and their functions:
- bslA (BSU_31080): biofilm formation, control of entry into sporulation via the phosphorelay
   product: biofilm surface layer, inhibitor of kinA autophosphorylation
   reaction: inhibits kinA autophophorylation [PMID 23335417]; contributes to the surface stiffness and increases the surface roughness of NCIB 3610 bioflms [PMID 26873313]
   localization: extracellular (signal peptide) [PMID 18957862]; biofilm matrix in an extracellular polysaccharide-dependent manner [PMID 22571672]; forms a layer on the biofilm surface [PMID 22571672]
- kapB (BSU_31460): control of sporulation initiation
   product: activator of kinB in the initiation of sporulation
   localization: cell membrane (according to UniProt)
- kbaA (BSU_01560): control of sporulation initiation
   product: effector of KinB activity
   localization: cell membrane (according to UniProt)
- pxpB (BSU_04080): detoxification of 5-oxoproline, control of the phosphorelay, initiation of sporulation
   product: subunit of 5-oxoprolinase, inhibitor of kinA
   reaction: 5-oxoproline + ATP => glutamate + ADP + Pi [PMID 28830929]
   effectors: binding of pxpC prevents pxpB from binding to kinA [PMID 9334321]
   kinetics: Km (5-oxoproline): 39 M [PMID 28830929]
- pxpC (BSU_04090): detoxification of 5-oxoproline, control of the phosphorelay, initiation of sporulation
   product: subunit of 5-oxoprolinase, antagonist of KipI
   reaction: 5-oxoproline + ATP => glutamate + ADP + Pi [PMID 28830929]
   kinetics: Km (5-oxoproline): 39 M [PMID 28830929]
- sda (BSU_25690): mediates a developmental checkpoint coupling initiation of Sporulation (phosphorylation of spo0A)to the function of replication initiation proteins
   product: developmental checkpoint protein
   reaction: Sda is a checkpoint protein that is upregulated in response to replication stress [PMID 11207367]; Sda inhibits the autokinase activity of kinA (and likely kinB as well). This in its turn results in reduced levels of Spo0A~P]]. Thus, replication stressed cells will not initiate sporulation.
- sivA (BSU_37800): control of entry into sporulation via the phosphorelay
   product: inhibitor of kinA autophosphorylation
   reaction: inhibits kinA autophophorylation [PMID 23335417]
   localization: membrane (according to Swiss-Prot); extracellular (signal peptide) [PMID 18957862]
- sivC (BSU_15960): control of entry into sporulation via the phosphorelay
   product: inhibitor of entry into sporulation
   reaction: inhibits kinB or kinC activity [PMID 23335417]
   localization: extracellular (signal peptide) [PMID 18957862]
